Mequindox
Cricetulus griseus, Comparative Toxicogenomics Database, MeSH C545385

Mequindox results in increased mutagenesis of gene:
- HPRT1 (PMID 23063596)
